SynGO synapse annotation of Rab11fip3
Organism: Mus musculus
Type: Gene Ontology causal activity model
Rationale: Fig1B shows immunohistochemical stain of the mouse brain using the RAB11FIP3 antibody, which is largely blocked by pre-incubation with the antigen (Fig1B'), indicating the specificity of the antibody. Fig2 shows the localization of RAB11FIP3 in mouse hippocampus. Panel G shows immunogold localisation to the spine head by electron microscopy (PSDs are also visible here) and panel H shows the localisation to tubular endosomes. Together with its interaction with RAB11 (see additional reference) these can be classified as recycling endosomes at the postsynaptic side.. Experimental description: Figure legend "Immunohistochemical localization of FIP3 in mouse hippocampus."
Gene products: Rab11fip3

Annotated activities:
1. activity of Rab11fip3 [electron microscopy, immunodetection assay: PMID 24576489]
   occurs in: postsynaptic recycling endosome membrane (part of hippocampal formation) [PMID 24576489]